# HSP90A-CDC37 chaperone complex
Organism: Homo sapiens
Complex Portal accession: CPX-3288
Assembly: Heterotrimer

A chaperone complex required for the proper folding, maturation and stabilization of target proteins (mostly signalling protein kinases, some steroid hormone receptors), usually during or immediately after completion of translation. The complex prevents the aggregation and degradation of protein kinases while maintaining the proper structure of their domains, recognizing and binding the extended kinase domain formed by reorganisation of the client protein to enable replacement of a hydrolyzed ADP with a new ATP molecule. The highly conserved, phosphorylated CDC37 Ser-13 is essential for complex assembly and target protein binding. CDC37 Ser-13 is phosphorylated by Casein kinase II (CK2), which in turn is a target of CDC37 creating a positive feedback loop. CDC37 Ser-13 is de-phosphorylated by PP5 (P53041). Target proteins are recognised by the CDC37 subunit. The complex associates with intrinsically unstable kinases, recognizing and folding both nascent kinase polypeptides emerging from ribosomes and mature kinases to maintain their activity and stability. Complex binding also prevents rapid ubiquitin-dependent proteosomal degradation of target proteins.kinases to maintain their activity and stability Complex binding also prevents rapid ubiquitin-dependent proteosomal degradation of target proteins.

Properties: CDC37 asymmetrically interacts across the HSP90 dimer and also binds client protein kinase. CDC37 binds its target proteins via its N-terminus (1-120 aa, InterPro IPR013855) and the HSP90 subunit via its central domain. Binding of CDC37 to HSP90 blocks the ATP binding site on HSP90.

Gene Ontology: HSP90-CDC37 chaperone complex (GO:1990565); protein maturation (GO:0051604); ATP-dependent protein folding chaperone (GO:0140662); protein kinase regulator activity (GO:0019887)

Components:
HSP90AA1 (Heat shock protein HSP 90-alpha, UniProt P07900), 2 copies
CDC37 (Hsp90 co-chaperone Cdc37, UniProt Q16543), 1 copy

Rhea reactions: RHEA:13065
PDB structures: 2k5b
ChEMBL targets: CHEMBL4296080
Evidence: physical interaction evidence used in manual assertion (ECO:0000353); intact:EBI-9371424
References: PMID 19387550, PMID 18359116, PMID 23569206, PMID 27339980, PMID 36520306